beta-galactofuranosidase
EC 3.2.1.146
Class: Hydrolases > Glycosylases > Glycosidases, i.e. enzymes that hydrolyse O- and S-glycosyl compounds
Systematic name: beta-D-galactofuranoside hydrolase
Also called: exo-beta-galactofuranosidase; exo-beta-D-galactofuranosidase; beta-D-galactofuranosidase

## Reaction
- Hydrolysis of terminal non-reducing beta-D-galactofuranosides, releasing galactose

## Comment
- The enzyme from Helminthosporium sacchari detoxifies helminthosporoside, a bis(digalactosyl)terpene produced by this fungus, by releasing its four molecules of bound galactose.

## History
- EC 3.2.1.146 created 2001

## References
- Rietschel-Berst M et al. Extracellular exo-beta-galactofuranosidase from Penicillium charlesii: isolation, purification, and properties. J Biol Chem 252:3219-26 (1977) PMID:863879
- Daley LS and Strobel GA. beta-Galactofuranosidase activity in Helminthosporium sacchari and its relationship to the production of helminthosporoside. Plant Sci Lett 30:145-154 (1983)
- Cousin MA et al. Detection of beta-galactofuranosidase production by Penicillium and Aspergillus species using 4-nitrophenyl beta-D-galactofuranoside. J Appl Bacteriol 66:311-7 (1989) PMID:2502527
- Miletti LC et al. Immobilized 4-aminophenyl 1-thio-beta-D-galactofuranoside as a matrix for affinity purification of an exo-beta-D-galactofuranosidase. Carbohydr Res 320:176-82 (1999) PMID:10573856
